Medronic acid Drug Metabolism (SMP0130690, PW132358)

Organism: Homo sapiens
Category: Metabolic

Description:
Medronic acid is a drug that is not metabolized by the human body as determined by current research and biotransformer analysis. Medronic acid passes through the liver and is then excreted from the body mainly through the kidney.

Proteins:
Solute carrier organic anion transporter family member 1B1 (SLCO1B1, Q9Y6L6)

Compounds and other labels in the diagram:
Liver

References:
PMID 29126136, PMID 10358072, PMID 10601278, PMID 10644574